OptFlux repository model iAbaylyiV4: superpathway of L-cysteine biosynthesis (fungi)
Organism: Acinetobacter baylyi ADP1
1 reaction and 1 gene.
The model file names no subsystems; reactions are grouped by the subsystem or pathway that their identifiers have in BiGG, VMH, KEGG or MetaCyc, so a group may be only a fragment of its pathway.

1. cystathionine beta-lyase
   h2o + cystathionine <-> nh4+ + pyruvate + homocysteine  (cytosol)
   Genes: ACIAD_RS14610